MNXR119186: protein-N(pi)-phosphohistidine--D-galactose phosphotransferase

Reaction: alpha-D-galactose 6-phosphate [side 1] + an [HPr]-L-histidine [side 1] = D-galactose [side 2] + an [HPr protein]-Npi-phospho-L-histidine [side 1] + 2 H(+) [side 1]
Mass and charge balanced. Transport between compartments.
EC numbers: 2.7.1.204 (protein-N(pi)-phosphohistidine--D-galactose phosphotransferase)

The same reaction in each source database:
- MetaCyc RXN-15169: an [HPr protein]-Npi-phospho-L-histidine [inside] + D-galactopyranose [outside] => D-galactopyranose 6-phosphate [inside] + an [HPr]-L-histidine [inside]
